EC 3.5.1.58: N-benzyloxycarbonylglycine hydrolase (BRENDA)
Reaction: N-Benzyloxycarbonylglycine + H2O = benzyl alcohol + CO2 + glycine
Class: Hydrolases > Acting on carbon-nitrogen bonds, other than peptide bonds > In linear amides
Synonyms: benzyloxycarbonylglycine urethanehydrolase, Nalpha-carbobenzoxyamino acid amidohydrolase, Nalpha-benzyloxycarbonyl amino acid urethane hydrolase, Nalpha-benzyloxycarbonyl amino acid urethane hydrolase I

Protein:
- Enterococcus faecalis, Enterococcus faecalis R / ATCC 8043 [Murao 1984, Murao 1985, Matsumura 1985]

Substrates and products:
- systematic examination on many more substituted amino acids; Enterococcus faecalis, Enterococcus faecalis R / ATCC 8043 [Matsumura 1985]
- N-(2-hydroxy)benzyl-Gly + H2O -> 2-hydroxybenzyl alcohol + Gly; Enterococcus faecalis [Murao 1984, Matsumura 1985]
- N-(3-hydroxy)benzyl-Gly + H2O -> 3-hydroxybenzyl alcohol + Gly; Enterococcus faecalis [Murao 1984, Matsumura 1985]
- N-(4-amino)benzyl-Gly + H2O -> 4-aminobenzyl alcohol + Gly; Enterococcus faecalis [Murao 1984, Matsumura 1985]
- N-(4-hydroxy)benzyl-Gly + H2O -> 4-hydroxybenzyl alcohol + Gly; Enterococcus faecalis [Murao 1984, Matsumura 1985]
- N-(4-methoxy)benzyloxycarbonyl-Gly + H2O -> 4-methoxybenzyl alcohol + CO2 + Gly; Enterococcus faecalis [Murao 1984, Matsumura 1985]
- N-benzyl-Gly + H2O -> benzyl alcohol + Gly; Enterococcus faecalis, Enterococcus faecalis R / ATCC 8043 [Murao 1984, Matsumura 1985]
- N-benzyl-Gly-Gly + H2O -> benzyl alcohol + Gly-Gly (very poor substrate); Enterococcus faecalis, Enterococcus faecalis R / ATCC 8043 [Murao 1984, Matsumura 1985]
- N-benzyl-L-Ala + H2O -> benzyl alcohol + Ala; Enterococcus faecalis [Murao 1984, Matsumura 1985]
- N-benzyloxycarbonyl-Gly + H2O -> benzyl alcohol + CO2 + Gly; Enterococcus faecalis, Enterococcus faecalis R / ATCC 8043 [Murao 1984, Matsumura 1985]
- N-benzyloxycarbonyl-Gly-Gly + H2O -> benzyl alcohol + CO2 + Gly-Gly (very poor substrate); Enterococcus faecalis, Enterococcus faecalis R / ATCC 8043 [Murao 1984, Matsumura 1985]
- N-benzyloxycarbonyl-L-Ala + H2O -> benzyl alcohol + CO2 + Ala; Enterococcus faecalis, Enterococcus faecalis R / ATCC 8043 [Murao 1984, Matsumura 1985]

Metals and ions:
- Ba2+ (very slight activation); Enterococcus faecalis [Murao 1985]
- Ca2+ (very slight activation); Enterococcus faecalis [Murao 1985]
- Cd2+ (very slight activation); Enterococcus faecalis [Murao 1985]
- Co2+; Enterococcus faecalis [Murao 1985]
- Co2+ (divalent cations required for activity, optimum concentration 1 mM); Enterococcus faecalis [Murao 1984]
- Fe2+ (very slight activation); Enterococcus faecalis [Murao 1985]
- Mn2+; Enterococcus faecalis [Murao 1985]
- Pb2+ (very slight activation); Enterococcus faecalis [Murao 1985]
- Zn2+; Enterococcus faecalis [Murao 1985]
- Zn2+ (divalent cations required for activity); Enterococcus faecalis [Murao 1984]

Inhibitors (-):
- DTT; Enterococcus faecalis [Murao 1985]
- EDTA; Enterococcus faecalis [Murao 1985]
- iodoacetamide (weak); Enterococcus faecalis [Murao 1985]
- iodoacetate (weak); Enterococcus faecalis [Murao 1985]
- N-benzyloxycarbonyl-L-Phe chloromethyl ketone (weak); Enterococcus faecalis [Murao 1985]
- o-phenanthroline (weak); Enterococcus faecalis [Murao 1985]
- p-chloromercuribenzoate (complete loss of activity at concentration of 1 mM); Enterococcus faecalis [Murao 1984]
- p-chloromercuribenzoate (complete loss of activity, inhibition reversible by 2-mercaptoethanol); Enterococcus faecalis [Murao 1985]
- p-tosyl-L-Lys chloromethyl ketone (weak); Enterococcus faecalis [Murao 1985]
- p-tosyl-L-Phe chloromethyl ketone (weak); Enterococcus faecalis [Murao 1985]
- PMSF (weak); Enterococcus faecalis [Murao 1985]

KM:
- 0.1 mM for N-benzyl-Gly; Enterococcus faecalis [Matsumura 1985]
- 0.35 mM for N-benzyl-Ala; Enterococcus faecalis [Matsumura 1985]
- 0.36 mM for N-Benzyloxycarbonyl-Gly; Enterococcus faecalis [Matsumura 1985]
- 0.8 mM for N-Benzyloxycarbonyl-Ala; Enterococcus faecalis [Matsumura 1985]

Specific activity:
- specific activity for 14 more substrates; Enterococcus faecalis [Matsumura 1985]
- 0.0003 µmol/min/mg (for N-benzyloxycarbonyl-Ala); Enterococcus faecalis [Matsumura 1985]
- 0.0007 µmol/min/mg (for N-benzyl-Ala); Enterococcus faecalis [Matsumura 1985]
- 0.0067 µmol/min/mg (for N-benzyl-Gly); Enterococcus faecalis [Matsumura 1985]
- 0.0074 µmol/min/mg (for N-benzyloxylcarbonyl-Gly); Enterococcus faecalis [Matsumura 1985]

Subunits:
- octamer (octamer postulated, dimer or tetramer possible in case of aggregation of the native enzyme in gel filtration, SDS-PAGE); Enterococcus faecalis [Murao 1985]

Molecular weight:
- 220000 Da (gel filtration); Enterococcus faecalis [Murao 1984, Murao 1985]

pH optimum:
- 6; Enterococcus faecalis [Murao 1985]
- 6 (in 0.05 M phosphate buffer); Enterococcus faecalis [Murao 1984]

Temperature optimum:
- 35 °C; Enterococcus faecalis [Murao 1984, Murao 1985]

pH stability:
- 6-6.5 (stable below 20°C); Enterococcus faecalis [Murao 1984]

Thermal stability:
- stable for 60 days at pH 6.0, 80% of activity remaining after 3 months, 50% of activity remaining after 6 months; Enterococcus faecalis [Murao 1985]
- 20 °C (stable for 60 min below 20°C in 0.05 M phosphate buffer, pH 6.0); Enterococcus faecalis [Murao 1985]
- 25 °C (stable for 16 h around pH 6.0); Enterococcus faecalis [Murao 1985]

Application:
- synthesis (can be used in peptide synthesis procedures for removal of the protecting groups Z and Bz from Gly and Ala); Enterococcus faecalis [Murao 1984, Matsumura 1985]

References:
[Murao 1984] Murao, S.; Matsumura, E.; Shin, T.; Kawano, T. A new enzyme Nalpha-benzyloxy-carbonyl moiety hydrolytic enzyme, from Streptococcus faecalis R (1984), Agric. Biol. Chem., 48, 1673-1675.
[Murao 1985] Murao, S.; Matsumura, E.; Kawano, T. Isolation and characterization of a novel enzyme Nalpha-benzyloxycarbonyl amino acid urethane hydrolase, from Streptococcus faecalis R ATCC 8043 (1985), Agric. Biol. Chem., 49, 967-972.
[Matsumura 1985] Matsumura, E.; Shin, T.; Murao, S.; Kawano, T. Substrate specificity and stoichiometry of Nalpha-benzyloxycarbonyl amino acid urethane hydrolase, from Streptococcus faecalis R ATCC 8043 (1985), Agric. Biol. Chem., 49, 973-979.